IPT domain containing
Organism: Homo sapiens
Source: HGNC, mainclass

Members (31):
- CAMTA1, CAMTA2, EBF1, EBF2, EBF3, EBF4, EXOC2, MET, MST1R, NFAT5, NFATC1, NFATC2, NFATC3, NFATC4, NFKB1, NFKB2, PKHD1, PKHD1L1, PLXNA1, PLXNA2, PLXNA3, PLXNA4, PLXNB1, PLXNB2, PLXNB3, PLXNC1, PLXND1, RBPJ, REL, RELA, RELB